# 1-Palmitoylglycerophosphocholine
KEGG compound C04102
Also called: 1-Palmitoyl-sn-glycero-3-phosphocholine

## Properties
* Formula: C24H51NO7P
* Exact mass: 496.3403
* Mol weight: 496.64

## Classification
* Lipids > GP  Glycerophospholipids > GP01 Glycerophosphocholines > GP0105 Monoacylglycerophosphocholines

## Cross-references
* PubChem: 6793
* NIKKAJI: J342.116C
